peptidylprolyl isomerase (PpiC-type) (EC 5.2.1.8): catalytic mechanism

Prolyl isomerase is able to convert the cis and trans forms of peptide bonds involving proline. This alters the 3d structure of the target proteins, which activates them or deactivates them so that they can take part in signal pathways inside the cell. The human prolyl isomerase hPin1 targets many important proteins after they have been phosphorylated by ser/thr kinases, being involved specifically in G2/M transitions in the cell cycle. As a result, mutations to the protein have been implicated in many forms of cancer.
Reference protein: Peptidyl-prolyl cis-trans isomerase NIMA-interacting 1, PIN1 (Q13526) of Homo sapiens (Human)
Reaction: peptidylproline (omega=180) residue (CHEBI:83834) => peptidylproline (omega=0) residue (CHEBI:83833)

Catalytic residues:
- Ser154 (Ser154 in PDB 1nmw chain A, CATH 3.10.50.40): electrostatic stabiliser
- Gln131 (Gln131 in PDB 1nmw chain A, CATH 3.10.50.40): electrostatic stabiliser
- His59 (His59 in PDB 1nmw chain A, CATH 3.10.50.40): proton shuttle (general acid/base)
- Cys113 (Cys113 in PDB 1nmw chain A, CATH 3.10.50.40): covalently attached, electrostatic stabiliser
- His157 (His157 in PDB 1nmw chain A, CATH 3.10.50.40): electrostatic stabiliser

Mechanism proposal 1 (rating 3 of 3): Pin 1 catalyzes the cis-trans isomerization of proline amide bonds and is higly selective for proline residues with a phosphorylated threonine or serine immediately proceeding it. The main effect of Pin1 on the isomerization reaction is the reduction of the free energy barrier. This is accomplished by a combined rotation of the ψ backbone angle of the threonine residue and the amide bond. The enzyme works via the electrostatic stabilization of the phosphate group of the threonine residue through the basic triad and the hydrogen bonds between the enzyme Gln 131 and the peptide which fix one part of the peptide in the catalytic site, hindering its rotation. Cys 113 has a minor role in the stabilization of the cis form and stabilizes the carbonyl group during the initial rotation. Ser 154 is likely to interact with the phosphate group and may even stabilize the transition state via hydrogen bonding to the carbonyl oxygen in the trans form and to the phosphate of a threonine residue in the cis form.
Step 1. 
References: The influence of Ser-154, Cys-113, and the phosphorylated threonine residue on the catalytic reaction mechanism of Pin1. (PMID:25059768)

Mechanism proposal 2 (rating 1 of 3): The cis and trans forms of the prolyl peptide bond are, unlike peptide bonds involving other amino acids, very similar in energy levels. However, interconversion involves breaking the resonance overlap of the CN partial double bond, with very high activation energy. The enzyme is able to reduce this activation barrier by the formation of a tetrahedral intermediate: Cys 113, deprotonated by His 57, attacks the carbonyl of the peptide bond to form an oxyanion intermediate stabilised by His 157. As the tetrahedral intermediate does not have partial double bond character, rotation around the CN bond can occur easily. Collapse of the tetrahedral intermediate then occurs with Cys 113 protonated by His 57 to allow it to act as a leaving group.
Step 1. 
References: Structural and Functional Analysis of the Mitotic Rotamase Pin1 Suggests Substrate Recognition Is Phosphorylation Dependent (PMID:9200606)
